SNORA66 (Homo sapiens): relations recorded in Comparative Toxicogenomics Database

SNORA66 is affected by Lactic Acid [PMID 30851411]; bisphenol A [PMID 31715268]; valproic acid [PMID 29154799].